MNXR145948: ATP:D-tagatose-6-phosphate 1-phosphotransferase

Reaction: D-tagatofuranose 1,6-bisphosphate (MNXM1103932) + H(+) (MNXM1) + ADP (MNXM40333) = D-tagatofuranose 6-phosphate (MNXM1107945) + ATP (MNXM3)
Mass and charge balanced.
Compounds:
- D-tagatofuranose 1,6-bisphosphate (MNXM1103932; chebi:58694), C6H10O12P2, charge -4, SMILES O=P([O-])([O-])OC[C@H]1OC(O)(COP(=O)([O-])[O-])[C@@H](O)[C@H]1O
- H(+) (MNXM1; mnx:PROTON), H, charge 1, SMILES [H+]
- ADP (MNXM40333; chebi:456216), C10H12N5O10P2, charge -3, SMILES NC1=NC=NC2=C1N=CN2[C@@H]1O[C@H](COP(=O)([O-])OP(=O)([O-])[O-])[C@@H](O)[C@H]1O
- D-tagatofuranose 6-phosphate (MNXM1107945; chebi:58695), C6H11O9P, charge -2, SMILES O=P([O-])([O-])OC[C@H]1OC(O)(CO)[C@@H](O)[C@H]1O
- ATP (MNXM3; chebi:30616), C10H12N5O13P3, charge -4, SMILES NC1=NC=NC2=C1N=CN2[C@@H]1O[C@H](COP(=O)([O-])OP(=O)([O-])OP(=O)([O-])[O-])[C@@H](O)[C@H]1O
EC numbers: 2.7.1.11 (6-phosphofructokinase); 2.7.1.144 (tagatose-6-phosphate kinase); 2.7.1.56 (1-phosphofructokinase)

The same reaction in each source database:
- KEGG R03236 (ATP:D-tagatose-6-phosphate 1-phosphotransferase): D-Tagatose 6-phosphate + ATP <=> D-Tagatose 1,6-bisphosphate + ADP
- MetaCyc TAGAKIN-RXN: D-tagatofuranose 6-phosphate + ATP => H+ + D-tagatofuranose 1,6-bisphosphate + ADP
- Rhea 12420: D-tagatofuranose 6-phosphate + ATP = D-tagatofuranose 1,6-bisphosphate + ADP + H(+)
- SABIO-RK 3059: ATP + D-Tagatose 6-phosphate = ADP + D-Tagatose 1,6-bisphosphate
- ModelSEED rxn02314 (ATP:D-tagatose-6-phosphate 1-phosphotransferase; Phosphotagatokinase; R03236; tagatose-6-phosphate kinase): ATP + D-Tagatose 6-phosphate = ADP + H+ + D-Tagatose 1,6-biphosphate
- ModelSEED rxn30050 (Phosphofructokinase; PFK_2): ATP + H+ + D-Tagatose 6-phosphate = ADP + D-Tagatose 1,6-biphosphate
- ModelSEED rxn33087 (ATP:D-tagatose-6-phosphate 1-phosphotransferase; Phosphotagatokinase; rxn750_p; tagatose-6-phosphate kinase): ATP + D-Tagatose 6-phosphate = ADP + H+ + D-Tagatose 1,6-biphosphate
